A KEGG ortholog group

Functional classification
- KEGG Orthology (KO) > Brite Hierarchies > Protein families: signaling and cellular processes > Bacterial toxins
- Bacterial toxins > Type III toxins: Intracellular toxins > ADP-ribosyltransferase > Exoenzyme S/T

Name of this ortholog: exoenzyme S
KEGG ortholog K16635
Symbol: exoS

Genes in model organisms
- Pseudomonas aeruginosa PAO1: exoS

References
- Aktories K and Barbieri JT. Bacterial cytotoxins: targeting eukaryotic switches. Nat Rev Microbiol 3:397-410 (2005) doi:10.1038/nrmicro1150
- Hauser AR. The type III secretion system of Pseudomonas aeruginosa: infection by injection. Nat Rev Microbiol 7:654-65 (2009) doi:10.1038/nrmicro2199
- Filloux A. Protein Secretion Systems in Pseudomonas aeruginosa: An Essay on Diversity, Evolution, and Function. Front Microbiol 2:155 (2011) doi:10.3389/fmicb.2011.00155
